NAD(+) biosynthesis in Bacillus anthracis

Class: Cofactor biosynthesis

Sub-pathway: NAD(+) from deamido-NAD(+) (ammonia route)
Step 1 of 1: NH(3)-dependent NAD(+) synthetase, gene nadE (BA_1998), UniProt Q81RP3, EC 6.3.1.5
  deamido-NAD(+) + NH4(+) + ATP = AMP + diphosphate + NAD(+) + H(+) [RHEA:21188] PMID:17642516
  Function: Catalyzes the ATP-dependent amidation of deamido-NAD to form NAD. Uses ammonia as a nitrogen source.
  Evidence for the pathway: by sequence model

Sub-pathway: quinolinate from L-kynurenine
Step 2 of 3: Kynureninase, gene kynU (BA_2753), UniProt Q81PP8, EC 3.7.1.3
  L-kynurenine + H2O = anthranilate + L-alanine + H(+) [RHEA:16813]
  3-hydroxy-L-kynurenine + H2O = 3-hydroxyanthranilate + L-alanine + H(+) [RHEA:25143]
  Cofactors: pyridoxal 5'-phosphate
  Evidence for the pathway: by sequence model

Sub-pathway: quinolinate from iminoaspartate
Step 1 of 1: Quinolinate synthase, gene nadA (BA_4660), UniProt Q81LG1, EC 2.5.1.72
  iminosuccinate + dihydroxyacetone phosphate => quinolinate + phosphate + 2 H2O + H(+) [RHEA:25888]
  Cofactors: [4Fe-4S] cluster
  Location: Cytoplasm
  Function: Catalyzes the condensation of iminoaspartate with dihydroxyacetone phosphate to form quinolinate.
  Evidence for the pathway: by sequence model
